MNXR123754: reaction in the MetaNetX namespace

Reaction: NADH (MNXM10) + a 2,3,4-saturated 3-oxoacyl-CoA (MNXM728002) = a 2,3,4-saturated (3R)-3-hydroxyacyl-CoA (MNXM731620) + NAD(+) (MNXM8)
Not balanced or not checked.
Compounds:
- NADH (MNXM10; chebi:57945), C21H27N7O14P2, charge -2, SMILES NC(=O)C1=CN([C@@H]2O[C@H](COP(=O)([O-])OP(=O)([O-])OC[C@H]3O[C@@H](N4C=NC5=C4N=CN=C5N)[C@H](O)[C@@H]3O)[C@@H](O)[C@H]2O)C=CC1
- a 2,3,4-saturated 3-oxoacyl-CoA (MNXM728002; metacycM:3-KETOACYL-COA), C25H35N7O18P3S*, charge -4, SMILES [*]CC(=O)CC(=O)SCCNC(=O)CCNC(=O)[C@H](O)C(C)(C)COP(=O)([O-])OP(=O)([O-])OC[C@H]1O[C@@H](N2C=NC3=C2N=CN=C3N)[C@H](O)[C@@H]1OP(=O)([O-])[O-]
- a 2,3,4-saturated (3R)-3-hydroxyacyl-CoA (MNXM731620; metacycM:D-3-HYDROXYACYL-COA), C25H37N7O18P3S*, charge -4, SMILES [*]C[C@@H](O)CC(=O)SCCNC(=O)CCNC(=O)[C@H](O)C(C)(C)COP(=O)([O-])OP(=O)([O-])OC[C@H]1O[C@@H](N2C=NC3=C2N=CN=C3N)[C@H](O)[C@@H]1OP(=O)([O-])[O-]
- NAD(+) (MNXM8; chebi:57540), C21H26N7O14P2, charge -1, SMILES NC(=O)C1=CC=C[N+]([C@@H]2O[C@H](COP(=O)([O-])OP(=O)([O-])OC[C@H]3O[C@@H](N4C=NC5=C4N=CN=C5N)[C@H](O)[C@@H]3O)[C@@H](O)[C@H]2O)=C1
EC numbers: 1.1.1.M19

The same reaction in each source database:
- MetaCyc RXN66-485: a 2,3,4-saturated (3R)-3-hydroxyacyl-CoA + NAD+ => a 2,3,4-saturated 3-oxoacyl-CoA + NADH + H+
